Spermidine N(1)-acetyltransferase complex
Organism: Escherichia coli K-12
Complex Portal accession: CPX-2133
Also called: Diamine N-acetyltransferase complex; acetyl-coenzyme A-1,4-diaminobutane N-acetyltransferase; diamine acetyltransferase; putrescine (diamine)-acetylating enzyme; putrescine N-acetyltransferase; putrescine acetylase; putrescine acetyltransferase; spermidine acetyltransferase; spermidine/spermine N1-acetyltransferase; acetyl-CoA:alkane-α,ω-diamine N-acetyltransferase; SAT complex
Assembly: Homododecamer

Regulates polyamine concentration in the cell. Transfers an acetyl group from acetyl-coenzyme A to an N-terminal amino group of intracellular spermidine forming N(1)- and N(8)-acetylspermidine.This transformis spermidine into a less toxic form that can be easily exported from or kept within the cell.

Gene Ontology: coenzyme A metabolic process (GO:0015936); diamine N-acetyltransferase complex (GO:1990235); diamine N-acetyltransferase activity (GO:0004145)

Components:
speG (Spermidine N(1)-acetyltransferase, UniProt P0A951), 12 copies

EC: 2.3.1.57
Rhea reactions: RHEA:11116
PDB structures: 6cy6
Evidence: physical interaction evidence used in manual assertion (ECO:0000353); intact:EBI-8850046
References: PMID 31205017